Relations of Homo sapiens HOTAIRM1 in Comparative Toxicogenomics Database, through Pathway Commons
This database curates links between chemicals and genes. Its gene-to-gene pairs are inferred by rule, often only because both genes are linked to the same chemical, so the cited papers may not show a direct effect.

HOTAIRM1 changes the state of PRKCB [PMID 36066426].
HOTAIRM1 controls expression of JUN [PMID 36066426]; MAPK8 [PMID 36066426].
HOTAIRM1 is affected by 5-aza-2'-deoxycytidine [PMID 31899212]; bisphenol A [PMID 31601247]; cisplatin [PMID 27392435]; ethanol [PMID 28986285]; folic acid [PMID 21867686]; fulvestrant [PMID 31601247]; hydroquinone [PMID 31899212]; sodium arsenite [PMID 34032870]; trichostatin A [PMID 31899212]; triclosan [PMID 30510588]; valproic acid [PMID 25979313, 26272509, 28001369].